Organism: Homo sapiens

Regulation collected from pathway and interaction resources:
HNF1B (Hepatocyte nuclear factor 1-beta) acts on [this gene product] [SPIKE; PMID 18029548]
HNF4A (Hepatocyte nuclear factor 4-alpha) induces transcription of [this gene product] [DoRothEA-A, ExTRI, GEREDB, HTRI, HTRIdb, TRRUST, DoRothEA confidence A; PMID 17344191, 22808265]
Binding partners, no direction known: APPBP2 [HPRD, IntAct, SPIKE; PMID 16189514, 19060904]

Intercellular roles and location: cell surface, plasma membrane, receptor, transmembrane, transporter

Target: SLC22A6
Identifier: Q4U2R8
Protein name: Solute carrier family 22 member 6